# Gamma-butyrobetaine dioxygenase (BBOX1, UniProt O75936)

Organism: Homo sapiens
Cofactors: Fe2+, Ascorbic acid
EC: 1.14.11.1

## Reactions catalysed
4-Trimethylammoniobutanoic acid + Oxoglutaric acid + Oxygen => L-Carnitine + Succinic acid + Carbon dioxide

## Function
Catalyzes the formation of L-carnitine from gamma-butyrobetaine.